RIO2 (SGD:S000005151)
GO-CAM causal activity model. Organism: Saccharomyces cerevisiae S288C.

Annotated activities:
- RIO2 acts in positive regulation of RNA import into nucleus [mutant phenotype: PMID 12612080]
- RIO2 acts in maturation of SSU-rRNA from tricistronic rRNA transcript (SSU-rRNA, 5.8S rRNA, LSU-rRNA) [mutant phenotype: PMID 12690111]
- RIO2 has protein kinase activity [direct assay: PMID 12690111]
Other statements:
- RIO2 (located in cytoplasm) [direct assay: PMID 15167894]
- RIO2 (located in cytoplasmic stress granule) [high throughput direct assay: PMID 26777405]
- RIO2 (located in cytosol) [direct assay: PMID 12612080]
- RIO2 (located in nucleus) [direct assay: PMID 12690111]
- maturation of SSU-rRNA from tricistronic rRNA transcript (SSU-rRNA, 5.8S rRNA, LSU-rRNA)